Organism: Homo sapiens

Regulation collected from pathway and interaction resources:
AR (Androgen receptor) regulates transcription of [this gene product] [HTRIdb; PMID 20610535]
FOXP3 (Forkhead box protein P3) regulates transcription of [this gene product] [HTRIdb; PMID 20554955]

Intercellular roles and location: extracellular, intracellular, plasma membrane transmembrane, receptor, transmembrane

Target: GPR89A
Identifier: B7ZAQ6
Protein name: Golgi pH regulator A